Diagram of direct and alternative Runx2-Ihh regulation in chondrogenesis
Neural EGFL-Like 1 Regulates Cartilage Maturation through Runt-Related Transcription Factor 3–Mediated Indian Hedgehog Signaling. Chenshuang Li, et al. Am J Pathol. 2018 Feb;188(2):392-403. PMC5785559, F8

Diagram of direct and alternative Runx2-Ihh regulation in chondrogenesis. Black arrows present established knowledge: Runx2 is known to directly bind the Ihh promoter and stimulate Ihh expression in chondrocytes, and Ihh up-regulates the expression of Runx2 and Runx3 during chondrogenesis. Red arrows present conclusions determined in the current study: As an alternative pathway, Nell-1 acts as a downstream Runx2 mediator that induces Ihh signaling transduction via Runx3, which does not rely on Runx2 expression.

Automatic matches of the figure's words to Homo sapiens gene names (unchecked): RUNX2, IHH, NELL1, RUNX3
